Complex: LATS2-SIAH2-ZYX complex
Species: Homo sapiens
Database: CORUM
Description: Zyxin forms a functional ternary complex with Siah2 and Lats2, thus enhances their binding and promotes Siah2-induced Lats2 degradation.
Functions: transforming growth factor beta receptor signaling pathway; regulation of hippo signaling
Cell line: HEK293T cells, MDA-MB-231 cells
Purification: coimmunoprecipitation
Reference: PMID 27030211

Subunits (3):
- LATS2 (large tumor suppressor kinase 2): Serine/threonine-protein kinase LATS2
- SIAH2 (siah E3 ubiquitin protein ligase 2): E3 ubiquitin-protein ligase SIAH2
- ZYX (zyxin): Zyxin
